Reaction: H+ + NADPH + 2-Methylpropanal <-> NADP+ + Isobutanol (SABIO-RK)

Cryptococcus flavus: aldehyde reductase (EC 1.1.1.21).
  - H+ + NADPH + 2-Methylpropanal => NADP+ + Isobutanol; rate law Michaelis-Menten; recombinant; pH 7, 25 °C; kcat 13.7 s^-1, Km(2-Methylpropanal) 0.0083 M, concentration(NADPH) 0.00022 M, kcat/Km(2-Methylpropanal) 1700 M^-1 s^-1
Pyrococcus furiosus: alcohol dehydrogenase (EC 1.1.1.1), adhA (O73949). Source: Genetic and biochemical characterization of a short-chain alcohol dehydrogenase from the hyperthermophilic archaeon Pyrococcus furiosus (PMID 11358525).
  - NADP+ + Isobutanol => NADPH + 2-Methylpropanal + H+